Prph2 (MGI:MGI:102791)
GO-CAM causal activity model. Organism: Mus musculus.

Annotated activities:
- Prph2 acts causally upstream of or within detection of light stimulus involved in visual perception [mutant phenotype: PMID 28053051]
- Prph2 acts causally upstream of or within protein heterooligomerization [physical interaction: PMID 20055437]
- Prph2 acts causally upstream of or within retina development in camera-type eye [mutant phenotype: PMID 21052544]
- Prph2 acts causally upstream of or within protein homooligomerization [physical interaction: PMID 20055437]
- Prph2 acts causally upstream of or within detection of light stimulus involved in visual perception (occurs in retinal rod cell) [mutant phenotype: PMID 26420485]
- Prph2 acts causally upstream of or within retina development in camera-type eye (occurs in photoreceptor inner segment) [genetic interaction: PMID 28053051]
- Prph2 acts causally upstream of or within retina development in camera-type eye (results in development of retina) [mutant phenotype: PMID 15964665]
- Prph2 acts causally upstream of or within photoreceptor cell outer segment organization [genetic interaction: PMID 28053051]
- Prph2 acts causally upstream of or within detection of light stimulus involved in visual perception (occurs in retinal cone cell) [mutant phenotype: PMID 26420485]
- Prph2 acts causally upstream of or within photoreceptor cell outer segment organization (occurs in retina outer nuclear layer) [mutant phenotype: PMID 28053051]
- Prph2 has protein binding; input Rom1 [physical interaction: PMID 26420485]
- Prph2 has protein homodimerization activity; input Prph2 [physical interaction: PMID 28053051]
Other statements:
- Prph2 (located in photoreceptor outer segment (part of retina)) [direct assay: PMID 26420485]